Ligand: revefenacin
Type: synthetic organic, approved drug

Targets:
1. M1 receptor [CHRM1] (antagonist; pKi 9.4; human; PMID 29736245)
2. M2 receptor [CHRM2] (antagonist; pKi 9.5; human; PMID 29736245)
3. M3 receptor [CHRM3] (antagonist; pKi 9.8; human; PMID 29736245)
4. M4 receptor [CHRM4] (antagonist; pKi 9.3; human; PMID 29736245)
5. M5 receptor [CHRM5] (antagonist; pKi 8.2; human; PMID 29736245)